MNXR205954: reaction in the MetaNetX namespace

Reaction: Levanbiose (MNXM12101) [side 1] + H(+) (MNXM1) [side 1] + ADP (MNXM40333) [side 1] + phosphate (MNXM9) [side 1] = Levanbiose (MNXM12101) [side 2] + ATP (MNXM3) [side 1] + H2O (WATER) [side 1]
Mass and charge balanced. Transport between compartments.
Compounds:
- Levanbiose (MNXM12101; chebi:6435), C12H22O11, charge 0, SMILES OC[C@H]1O[C@@](CO)(OC[C@H]2O[C@](O)(CO)[C@@H](O)[C@@H]2O)[C@@H](O)[C@@H]1O
- H(+) (MNXM1; mnx:PROTON), H, charge 1, SMILES [H+]
- ADP (MNXM40333; chebi:456216), C10H12N5O10P2, charge -3, SMILES NC1=NC=NC2=C1N=CN2[C@@H]1O[C@H](COP(=O)([O-])OP(=O)([O-])[O-])[C@@H](O)[C@H]1O
- phosphate (MNXM9; chebi:43474), HO4P, charge -2, SMILES [H]OP(=O)([O-])[O-]
- ATP (MNXM3; chebi:30616), C10H12N5O13P3, charge -4, SMILES NC1=NC=NC2=C1N=CN2[C@@H]1O[C@H](COP(=O)([O-])OP(=O)([O-])OP(=O)([O-])[O-])[C@@H](O)[C@H]1O
- H2O (WATER; mnx:WATER), H2O, charge 0, SMILES [H]O[H]

The same reaction in each source database:
- VMH LEVANB_ABC: Water [cytosol] + ATP [cytosol] + Levanbiose [extracellular] => h [cytosol] + ADP [cytosol] + hydrogenphosphate [cytosol] + Levanbiose [cytosol]
- VMH LEVANB_ABCpp: Water [cytosol] + ATP [cytosol] + Levanbiose [periplasm] => h [cytosol] + ADP [cytosol] + hydrogenphosphate [cytosol] + Levanbiose [cytosol]
